Reaction: H(+) (MNXM1) [side 1] + 1-(11Z,14Z,17Z-eicoastrienoyl)-2-(9Z,12Z,15Z-octadecatrienoyl)-sn-glycero-3-phosphocholine (MNXM32620) [side 2] + ADP (MNXM40333) [side 1] + phosphate (MNXM9) [side 1] = 1-(11Z,14Z,17Z-eicoastrienoyl)-2-(9Z,12Z,15Z-octadecatrienoyl)-sn-glycero-3-phosphocholine (MNXM32620) [side 1] + ATP (MNXM3) [side 1] + H2O (WATER) [side 1]
Mass and charge balanced. Transport between compartments.

The same reaction in each source database:
- ModelSEED: H2O [inside] + ATP [inside] + 1-(11Z,14Z,17Z-eicosatrienoyl)-2-(9Z,12Z,15Z-octadecatrienoyl)-sn-glycero-3-phosphocholine [inside] = ADP [inside] + Phosphate [inside] + H+ [inside] + 1-(11Z,14Z,17Z-eicosatrienoyl)-2-(9Z,12Z,15Z-octadecatrienoyl)-sn-glycero-3-phosphocholine [outside]

Names: Mg2+-ATPase; 3.6.3.1-RXN.ce.metaexp.CPD-8377_CPD-8377; ATP phosphohydrolase (phospholipid-flipping); aminophospholipid-transporting ATPase; flippase; phospholipid-translocating ATPase
EC numbers: 3.6.3.1 (Transferred entry: 7.6.2.1)
Source identifiers: ModelSEED rxn18305
MetaNetX MNXR174632
